EC 3.2.1.125: raucaffricine beta-glucosidase (BRENDA)
Reaction: Raucaffricine + H2O = D-glucose + Vomilenine
Class: Hydrolases > Glycosylases > Glycosidases, i.e. enzymes that hydrolyse O- and S-glycosyl compounds
Synonyms: glucosidase, raucaffricine beta-, More, raucaffricine beta-D-glucosidase, raucaffricine glucosidase, raucaffricine O-beta-D-glucosidase, raucaffricine-O-beta-D-glucosidase, RG
KEGG pathways: Biosynthesis of secondary metabolites; Indole alkaloid biosynthesis
MetaCyc pathways: ajmaline and sarpagine biosynthesis; strychnine biosynthesis; vindoline, vindorosine and vinblastine biosynthesis

Protein:
- Rauvolfia caffra, Rauvolfia mannii, Rauvolfia serpentina, Rauvolfia verticillata [Schuebel 1986, Warzecha 1999, Stoeckigt 2007, Xia 2012]
- RG (Q9SPP9); Rauvolfia serpentina [Ruppert 2006, Xia 2013, Xia 2015]
- RG (Q9SPP9) (BENTH. ex KURZ); Rauvolfia serpentina [Warzecha 2000]

Natural substrates and products:
- raucaffricine + H2O -> D-glucose + vomilenine; Rauvolfia serpentina [Xia 2013, Xia 2015]
- raucaffricine + H2O -> D-glucose + vomilenine (involved in the biosynthesis of alkaloids, e.g. ajmaline); Rauvolfia serpentina [Warzecha 1999]
- raucaffricine + H2O -> D-glucose + vomilenine (specifically involved in alkaloid biosynthesis, e.g. ajmaline; product: vomilene is a direct intermediate in ajmaline biosynthesis); Rauvolfia serpentina [Warzecha 2000]

Substrates and products:
- no activity with arbutin; Rauvolfia serpentina [Xia 2012]
- 1,2,19,20-tetrahydroraucaffricine + H2O -> 17-O-acetylnorajmaline + D-glucose (87% of activity compared to raucaffricine); Rauvolfia serpentina [Schuebel 1986]
- 1,2-(S)-dihydro-raucaffricine + H2O -> 2beta(R)-1,2-dihydrovomilenine + D-glucose (98% acivity compared to raucaffricine); Rauvolfia serpentina [Xia 2012]
- 1,2-dihydro-1-methylraucaffricine + H2O -> acetic acid 3-ethylidene-4-hydroxy-13-methyl-1,3,4,7,8,13,13a,13b-octahydro-2H,6H-2,7-cyclo-6,8a-methano-pyrido[1',2':1,2]azepino[3,4-b]indol-8-yl ester + D-glucose (36% of activity compared to raucaffricine); Rauvolfia serpentina [Schuebel 1986]
- 1,2-dihydroraucaffricine + H2O -> 2beta(R)-1,2-dihydrovomilenine + D-glucose; Rauvolfia serpentina [Stoeckigt 2007]
- 1,2-dihydroraucaffricine + H2O -> 2beta(R)-1,2-dihydrovomilenine + D-glucose (98% of activity compared to raucaffricine); Rauvolfia serpentina [Schuebel 1986]
- 1,2-dihydroraucaffricine + H2O -> ? (recombinant RG); Rauvolfia serpentina [Warzecha 2000]
- 1-methyl-1,2-dihydroraucaffricine + H2O -> ? (recombinant RG); Rauvolfia serpentina [Warzecha 2000]
- 17-O-deacetyl-1,2-dihydroraucaffricine + H2O -> 3-ethylidene-1,3,4,7,8,13,13a,13b-octahydro-2H,6H-2,7-cyclo-6,8a-methano-pyrido[1',2':1,2]azepino[3,4-b]indole-4,8-diol + D-glucose (95% of activity compared to raucaffricine); Rauvolfia serpentina [Schuebel 1986]
- 21-glucopyranosyl-hydroxysarpagan-17-al + H2O -> ? (recombinant RG); Rauvolfia serpentina [Warzecha 2000]
- 21-glucopyranosyl-hydroxysarpagan-17-ol + H2O -> ? (recombinant RG); Rauvolfia serpentina [Warzecha 2000]
- 5alpha-carboxystrictosidine + H2O -> ? (recombinant RG); Rauvolfia serpentina [Warzecha 2000]
- raucaffricine + H2O -> D-glucose + vomilenine (100% activity); Rauvolfia serpentina [Xia 2012]
- raucaffricine + H2O -> D-glucose + vomilenine (best substrate); Rauvolfia serpentina [Stoeckigt 2007]
- raucaffricine + H2O -> D-glucose + vomilenine (best substrate, highly specific enzyme); Rauvolfia serpentina [Warzecha 2000]
- raucaffricine + H2O -> D-glucose + vomilenine (product: the product vomilenine exists in aqueous solutions in an equilibrium of 21(R)- and 21(S)-vomilenine in a ratio of 3.4:1); Rauvolfia serpentina [Warzecha 1999]
- raucaffricine + H2O -> vomilenine + D-glucose; Rauvolfia serpentina [Schuebel 1986]
- secologanin + H2O -> secologanin aglycone (0.24% acivity compared to raucaffricine); Rauvolfia serpentina [Xia 2012]
- strictosidine + H2O -> ?; Rauvolfia serpentina [Stoeckigt 2007]
- strictosidine + H2O -> ? (only recombinant RG, no substrate of native RG); Rauvolfia serpentina [Warzecha 2000]
- strictosidine + H2O -> strictosidine aglycone + D-glucose (1.18% acivity compared to raucaffricine); Rauvolfia serpentina [Xia 2012]

Inhibitors (-):
- D-glucono-1,5-lactone up to 1 M, phenylmethylsulfonyl fluoride up to 80 mM, EDTA up to 80 mM, iodoacetamide up to 80 mM, strictosidine or amygdalin up to 50 mM, mannitol up to 1 M are no inhibitors; Rauvolfia serpentina [Schuebel 1986]
- D-fructose (0.95 M: 30% inhibition); Rauvolfia serpentina [Schuebel 1986]
- D-glucose (0.8 M: complete inhibition); Rauvolfia serpentina [Schuebel 1986]
- N-(bromobenzyl)-beta-D-gluco-1,5-deoxa-pyranosylamine (the inhibitor anchors exclusively in the catalytic active site by competition with appropriate enzyme substrates); Rauvolfia serpentina [Xia 2015]
- N-(cyclohexyl)-beta-D-gluco-1,5-deoxa-pyranosylamine (the inhibitor anchors exclusively in the catalytic active site by competition with appropriate enzyme substrates); Rauvolfia serpentina [Xia 2015]
- N-(cyclohexylmethyl)-beta-D-gluco-1,5-deoxa-pyranosylamine (the inhibitor anchors exclusively in the catalytic active site by competition with appropriate enzyme substrates); Rauvolfia serpentina [Xia 2015]

Ki:
- 0.000066 mM for N-(bromobenzyl)-beta-D-gluco-1,5-deoxa-pyranosylamine (30°C, pH 5.0); Rauvolfia serpentina [Xia 2015]
- 0.00022 mM for N-(cyclohexylmethyl)-beta-D-gluco-1,5-deoxa-pyranosylamine (30°C, pH 5.0); Rauvolfia serpentina [Xia 2015]
- 0.628 mM for N-(cyclohexyl)-beta-D-gluco-1,5-deoxa-pyranosylamine (30°C, pH 5.0); Rauvolfia serpentina [Xia 2015]

KM:
- 1.3 mM for Raucaffricine; Rauvolfia serpentina [Stoeckigt 2007]
- 1.3 mM for Raucaffricine (pH 5, 28°C, recombinant RG); Rauvolfia serpentina [Warzecha 2000]
- 1.3 mM for Raucaffricine (wild type enzyme, pH and temperature not specified in the publication); Rauvolfia serpentina [Xia 2012]
- 1.4 mM for 1,2-Dihydro-1-methylraucaffricine; Rauvolfia serpentina [Schuebel 1986]
- 1.4 mM for Raucaffricine; Rauvolfia serpentina [Schuebel 1986]
- 1.5 mM for 1,2-Dihydroraucaffricine; Rauvolfia serpentina [Schuebel 1986]
- 1.7 mM for 17-O-Deacetyl-1,2-dihydroraucaffricine; Rauvolfia serpentina [Schuebel 1986]
- 1.8 mM for strictosidine (pH 5, 28°C, recombinant RG); Rauvolfia serpentina [Warzecha 2000]
- 1.8 mM for strictosidine (wild type enzyme, pH and temperature not specified in the publication); Rauvolfia serpentina [Xia 2012]
- 2 mM for 1,2,19,20-Tetrahydroraucaffricine; Rauvolfia serpentina [Schuebel 1986]

Specific activity:
- 22.5 µmol/min/mg (reaction with raucaffricine); Rauvolfia serpentina [Schuebel 1986]
- 28.1 µmol/min/mg (pH 5, 30°C); Rauvolfia serpentina [Warzecha 1999]

Localisation:
- soluble; Rauvolfia serpentina [Warzecha 1999]

Source tissue:
- cell suspension culture; Rauvolfia serpentina [Warzecha 1999, Warzecha 2000]

Post-translational modification:
- no glycoprotein; Rauvolfia serpentina [Warzecha 1999]

Variants:
- E186D (inactive); Rauvolfia serpentina [Xia 2012]
- E186Q (inactive); Rauvolfia serpentina [Xia 2012]
- E186Q/E420Q (inactive); Rauvolfia serpentina [Xia 2012]
- E420Q (the mutant shows 0.5% activity with raucaffricine compared to the wild type enzyme); Rauvolfia serpentina [Xia 2012]
- E476A (the mutant shows 0.57% activity with raucaffricine compared to the wild type enzyme); Rauvolfia serpentina [Xia 2012]
- E476L (the mutant shows 0.67% activity with raucaffricine compared to the wild type enzyme); Rauvolfia serpentina [Xia 2012]
- F485Y (the mutant shows 24.24% activity with raucaffricine compared to the wild type enzyme); Rauvolfia serpentina [Xia 2012]
- H193A (the mutant shows 43.66% activity with raucaffricine compared to the wild type enzyme); Rauvolfia serpentina [Xia 2012]
- S390G (the mutant shows 30.91% activity with raucaffricine compared to the wild type enzyme); Rauvolfia serpentina [Xia 2012]
- T189A (the mutant shows 63.94% activity with raucaffricine compared to the wild type enzyme); Rauvolfia serpentina [Xia 2012]
- W392A (the mutant shows 1.21% activity with raucaffricine compared to the wild type enzyme); Rauvolfia serpentina [Xia 2012]
- Y200A (the mutant shows 4.6% activity with raucaffricine compared to the wild type enzyme); Rauvolfia serpentina [Xia 2012]

Subunits:
- x * 60931, sequence calculation, x * 61000, SDS-PAGE; Rauvolfia serpentina [Warzecha 2000]
- x * 61000, SDS-PAGE; Rauvolfia serpentina [Warzecha 1999]
- dimer (crystallography); Rauvolfia serpentina [Stoeckigt 2007]
- monomer (in solution); Rauvolfia serpentina [Stoeckigt 2007]

Molecular weight:
- 60930 Da (sequence analysis); Rauvolfia serpentina [Stoeckigt 2007]
- 60931 Da (x * 60931, sequence calculation, x * 61000, SDS-PAGE); Rauvolfia serpentina [Warzecha 2000]
- 61000 Da (isolated from cell suspension); Rauvolfia serpentina [Stoeckigt 2007]
- 61000 Da (x * 60931, sequence calculation, x * 61000, SDS-PAGE); Rauvolfia serpentina [Warzecha 2000]
- 61000 Da (x * 61000, SDS-PAGE); Rauvolfia serpentina [Warzecha 1999]
- 63000-66000 Da (gel filtration); Rauvolfia serpentina [Warzecha 1999]
- 66600 Da (gel filtration); Rauvolfia serpentina [Schuebel 1986]

pH optimum:
- 5; Rauvolfia serpentina [Xia 2015]
- 5 (assay at); Rauvolfia serpentina [Warzecha 1999, Warzecha 2000]
- 5.1; Rauvolfia serpentina [Schuebel 1986]

pH range:
- 4.2-6 (half-maximal activity at pH 4.2 and pH 6.0); Rauvolfia serpentina [Schuebel 1986]

Temperature optimum:
- 28 °C (assay at); Rauvolfia serpentina [Warzecha 2000]
- 30 °C (assay at); Rauvolfia serpentina [Warzecha 1999, Xia 2015]
- 38 °C; Rauvolfia serpentina [Schuebel 1986]

Temperature range:
- 20-55 °C (20°C: about 55% of maximal activity, 55°C: about 40% of maximal activity); Rauvolfia serpentina [Schuebel 1986]

pI:
- 5.8 (isoelectric focusing); Rauvolfia serpentina [Schuebel 1986, Warzecha 1999]

Thermal stability:
- 55 °C (30 min, 50% loss of activity); Rauvolfia serpentina [Schuebel 1986]

Storage:
- 4°C, crude enzyme, 30% loss of activity within 6 months; Rauvolfia serpentina [Schuebel 1986]

Crystal structure:
- by the hanging-drop vapour diffusion technique at 20°C. Crystals reach a maximum dimension of about 0.2 * 0.15 * 0.05 mm, belong to space group I222 and diffract to 2.30 A resolution with unit-cell parameters of a = 102.8 A, b = 127.3 A and c = 215.8 A; Rauvolfia serpentina [Stoeckigt 2007]
- enzyme in complex with the (1R,2S,3S,4R,5R)-4-(cyclohexylmethylamino)-5-(hydroxymethyl)cyclopentane-1,2,3-triol; Rauvolfia serpentina [Xia 2015]
- in complex with D-glucose; Rauvolfia serpentina [Xia 2013]
- wild type and mutant enzyme E186Q in complex with the substrate 1,2-(S)-dihydroraucaffricine and secologanin, hanging drop vapor diffusion method, using 0.01-0.3 M ammonium sulfate, 0.1 M sodium acetate, pH 4.5-5.0, 9-12% (w/v) PEG 4000 as precipitant buffer, and 20°C; Rauvolfia serpentina [Xia 2012]

Cloning:
- expressed in Escherichia coli; Rauvolfia serpentina [Xia 2013]
- expression in Escherichia coli; Rauvolfia serpentina [Ruppert 2006]
- expression in Escherichia coli TOP 10, sequencing; Rauvolfia serpentina [Warzecha 2000]
- for heterologous expression, RG cDNA cloned into the pSE280 vector. For optimum expression, RG cDNA cloned into the pQE-2 vector and expressed in Escherichia coli strain M15; Rauvolfia serpentina [Stoeckigt 2007]
- heterologously expressed in Escherichia coli; Rauvolfia serpentina [Xia 2015]

Purification:
- 1170fold; Rauvolfia serpentina [Warzecha 1999]
- 1200fold, by Ni-NTA column; Rauvolfia serpentina [Stoeckigt 2007]
- native and recombinant RG; Rauvolfia serpentina [Warzecha 2000]
- partial; Rauvolfia serpentina [Schuebel 1986]

Application:
- pharmacology (the RG product vomilenine is a direct intermediate in ajmaline biosynthesis and utilization of raucaffricine for the ajmaline biosynthestic pathway could be a crucial and rate-limiting step in the formation of the antiarrythmic drug ajmaline); Rauvolfia serpentina [Warzecha 2000]

Names used:
- belongs to family1 of glycosyl hydrolases; Rauvolfia serpentina [Warzecha 2000]
- member of the family1 of glycosyl hydrolases; Rauvolfia serpentina [Warzecha 1999]
- raucaffricine glucosidase; Rauvolfia serpentina [Ruppert 2006, Stoeckigt 2007, Xia 2012, Xia 2015]
- raucaffricine O-beta-D-glucosidase; Rauvolfia serpentina [Xia 2012]
- raucaffricine-O-beta-D-glucosidase; Rauvolfia serpentina [Xia 2013]
- RG; Rauvolfia serpentina [Warzecha 1999, Warzecha 2000, Ruppert 2006]

References:
[Schuebel 1986] Schuebel, H.; Stoeckigt, J.; Feicht, R.; Simon, H. Partial purification and characterization of raucaffricine beta-D-glucosidase from plant cell-suspension cultures of Rauwolfia serpentina Benth (1986), Helv. Chim. Acta, 69, 538-547.
[Warzecha 1999] Warzecha, H.; Obitz, P.; Stockigt, J. Purification, partial amino acid sequence and structure of the product of raucaffricine-O-beta-D-glucosidase from plant cell cultures of Rauwolfia serpentina (1999), Phytochemistry, 50, 1099-1109.
[Warzecha 2000] Warzecha, H.; Gerasimenko, I.; Kutchan, T.M.; Stockigt, J. Molecular cloning and functional bacterial expression of a plant glucosidase specifically involved in alkaloid biosynthesis (2000), Phytochemistry, 54, 657-666.
[Ruppert 2006] Ruppert, M.; Panjikar, S.; Barleben, L.; Stöckigt, J. Heterologous expression, purification, crystallization and preliminary x-ray analysis of raucaffricine glucosidase, a plant enzyme specifically involved in Rauvolfia alkaloid biosynthesis (2006), Acta Crystallogr. Sect. F, 62, 257-260.
[Stoeckigt 2007] Stoeckigt, J.; Panjikar, S.; Ruppert, M.; Barleben, L.; Ma, X.; Loris, E.; Hill, M. The molecular architecture of major enzymes from ajmaline biosynthetic pathway (2007), Phytochem. Rev., 6, 15-34.
[Xia 2012] Xia, L.; Ruppert, M.; Wang, M.; Panjikar, S.; Lin, H.; Rajendran, C.; Barleben, L.; Stoeckigt, J. Structures of alkaloid biosynthetic glucosidases decode substrate specificity (2012), ACS Chem. Biol., 7, 226-234.
[Xia 2013] Xia, L.; Rajendran, C.; Ruppert, M.; Panjikar, S.; Wang, M.; Stoeckigt, J. High speed X-ray analysis of plant enzymes at room temperature (2013), Phytochemistry, 91, 88-92.
[Xia 2015] Xia, L.; Lin, H.; Staniek, A.; Panjikar, S.; Ruppert, M.; Hilgers, P.; Williardt, J.; Rajendran, C.; Wang, M.; Warzecha, H.; Jäger, V.; Stöckigt, J. Ligand structures of synthetic deoxa-pyranosylamines with raucaffricine and strictosidine glucosidases provide structural insights into their binding and inhibitory behaviours (2015), J. Enzyme Inhib. Med. Chem., 30, 472-478 .